Transport systems of one family in the Transporter Classification Database ().

Protein: R5E807 - Phage spanin Rz - Eubacterium sp. CAG:86 - 1 TMS

Protein: MDD6333145.1 - MAG: hypothetical protein PUB04_01615 - Clostridia bacterium - 1 TMS

Protein: MCI6020862.1 - MAG: hypothetical protein MRZ64_04125 [[Bacteroides] pectinophilus] - [Bacteroides] pectinophilus - 1 TMS

Protein: WP_012740194.1 - hypothetical protein - Lachnospira eligens - 1 TMS

Name of this entry: Family 1.M.18 (TC 1.M.18).